MNXR121809: Alg2 mannosyltransferase (ambiguous)

Reaction: GDP + alpha-D-Man-(1->3)-[alpha-D-Man-(1->6)]-alpha-D-Man-(1->4)-beta-D-GlcNAc-(1->4)-alpha-D-GlcNAc-diphosphodolichol + H(+) = GDP-alpha-D-mannose + alpha-D-Man-(1->3)-beta-D-Man-(1->4)-beta-D-GlcNAc-(1->4)-alpha-D-GlcNAc-diphosphodolichol
Mass and charge balanced.
Compounds:
- GDP (MNXM1103285; chebi:58189), C10H12N5O11P2, charge -3, SMILES NC1=NC2=C(N=CN2[C@@H]2O[C@H](COP(=O)([O-])OP(=O)([O-])[O-])[C@@H](O)[C@H]2O)C(=O)N1
- alpha-D-Man-(1->3)-[alpha-D-Man-(1->6)]-alpha-D-Man-(1->4)-beta-D-GlcNAc-(1->4)-alpha-D-GlcNAc-diphosphodolichol (MNXM11175; metacycM:CPD-5162), C114H188N2O32P2, charge -2, SMILES CC(=O)N[C@H]1[C@H](O[C@H]2[C@H](O)[C@@H](NC(C)=O)[C@@H](OP(=O)([O-])OP(=O)([O-])OCCC(C)CC/C=C(/C)CC/C=C(/C)CC/C=C(/C)CC/C=C(/C)CC/C=C(/C)CC/C=C(/C)CC/C=C(/C)CC/C=C(/C)CC/C=C(/C)CC/C=C(/C)CC/C=C(/C)CC/C=C(/C)CC/C=C(\C)CC/C=C(\C)CCC=C(C)C)O[C@@H]2CO)O[C@H](CO)[C@@H](O[C@@H]2O[C@H](CO[C@H]3O[C@H](CO)[C@@H](O)[C@H](O)[C@@H]3O)[C@@H](O)[C@H](O[C@H]3O[C@H](CO)[C@@H](O)[C@H](O)[C@@H]3O)[C@@H]2O)[C@@H]1O
- H(+) (MNXM1; mnx:PROTON), H, charge 1, SMILES [H+]
- GDP-alpha-D-mannose (MNXM1104188; chebi:57527), C16H23N5O16P2, charge -2, SMILES NC1=NC2=C(N=CN2[C@@H]2O[C@H](COP(=O)([O-])OP(=O)([O-])O[C@H]3O[C@H](CO)[C@@H](O)[C@H](O)[C@@H]3O)[C@@H](O)[C@H]2O)C(=O)N1
- alpha-D-Man-(1->3)-beta-D-Man-(1->4)-beta-D-GlcNAc-(1->4)-alpha-D-GlcNAc-diphosphodolichol (MNXM726446; metacycM:CPD-5161), C108H178N2O27P2, charge -2, SMILES CC(=O)N[C@H]1[C@H](O[C@H]2[C@H](O)[C@@H](NC(C)=O)[C@@H](OP(=O)([O-])OP(=O)([O-])OCCC(C)CC/C=C(/C)CC/C=C(/C)CC/C=C(/C)CC/C=C(/C)CC/C=C(/C)CC/C=C(/C)CC/C=C(/C)CC/C=C(/C)CC/C=C(/C)CC/C=C(/C)CC/C=C(/C)CC/C=C(/C)CC/C=C(\C)CC/C=C(\C)CCC=C(C)C)O[C@@H]2CO)O[C@H](CO)[C@@H](O[C@@H]2O[C@H](CO)[C@@H](O)[C@H](O[C@H]3O[C@H](CO)[C@@H](O)[C@H](O)[C@@H]3O)[C@@H]2O)[C@@H]1O
EC numbers: 2.4.1.257 (GDP-Man:Man2GlcNAc2-PP-dolichol alpha-1,6-mannosyltransferase)

The same reaction in each source database:
- MetaCyc RXN-5463: alpha-D-Man-(1->3)-beta-D-Man-(1->4)-beta-D-GlcNAc-(1->4)-alpha-D-GlcNAc-diphosphodolichol + GDP-alpha-D-mannose => alpha-D-Man-(1->3)-[alpha-D-Man-(1->6)]-alpha-D-Man-(1->4)-beta-D-GlcNAc-(1->4)-alpha-D-GlcNAc-diphosphodolichol + H+ + GDP
- ModelSEED rxn24083 (Alg2 mannosyltransferase (ambiguous); ALG2 (gene name, ambiguous); GDP-D-mannose:D-Man-alpha-(1->3)-D-Man-beta-(1->4)-D-GlcNAc-beta-(1->4)-D-GlcNAc-diphosphodolichol alpha-6-mannosyltransferase; GDP-Man:Man1GlcNAc2-PP-dolichol mannosyltransferase (ambiguous); GDP-Man:Man2GlcNAc2-PP-Dol alpha-1,6-mannosyltransferase; RXN-5463.c): GDP-mannose + CPD-5161 = GDP + CPD-5162
- ModelSEED rxn24084 (Alg2 mannosyltransferase (ambiguous); ALG2 (gene name, ambiguous); GDP-D-mannose:D-Man-alpha-(1->3)-D-Man-beta-(1->4)-D-GlcNAc-beta-(1->4)-D-GlcNAc-diphosphodolichol alpha-6-mannosyltransferase; GDP-Man:Man1GlcNAc2-PP-dolichol mannosyltransferase (ambiguous); GDP-Man:Man2GlcNAc2-PP-Dol alpha-1,6-mannosyltransferase; RXN-5463.r): GDP-mannose + CPD-5161 = GDP + CPD-5162
